N-acetylglucosaminolactone (cpd26194) in ModelSEED biochemistry

formula C8H13NO6, charge 0, mass 219.0; SMILES CC(=O)N[C@H]1C(=O)O[C@H](CO)[C@@H](O)[C@@H]1O; InChIKey NELQYZRSPDCGRQ-DBRKOABJSA-N

Synonyms: N-acetyl-D-glucosamino-1,5-lactone; N-acetylglucosamino-1,5-lactone

MetaCyc CPD0-1512

Formed in:
- O2 + N-Acetyl-D-glucosamine => H2O2 + N-acetylglucosaminolactone (rxn57033)
Consumed in:
- H2O + N-acetylglucosaminolactone <=> H+ + N-Acetyl-D-glucosaminate (rxn58764)